Curated chemical-gene interactions, Comparative Toxicogenomics Database
Organism: Mus musculus

Interactions in context:
- the compound inhibits the reaction [[Lipopolysaccharides co-treated with IFNG protein] results in increased expression of NOS2 mRNA] (PMID 10549876)

Effects on cell and tissue processes:
- the compound results in increased negative regulation of nitric oxide biosynthetic process, in RAW 264.7 Cells (PMID 10549876)
- the compound inhibits the reaction [[Lipopolysaccharides co-treated with IFNG protein] results in increased positive regulation of nitric oxide biosynthetic process], in RAW 264.7 Cells (PMID 10549876)

Compound: alisol B monoacetate (MeSH C401295)
